MNXR118565: apyrase

Reaction: 2 H(+) + dGMP + 2 phosphate = dGTP + 2 H2O
Mass and charge balanced.
EC numbers: 3.6.1.5 (apyrase)

The same reaction in each source database:
- MetaCyc RXN-14208: dGTP + 2 H2O => dGMP + 2 phosphate + 2 H+
- Rhea 64932: dGTP + 2 H2O = dGMP + 2 phosphate + 2 H(+)
- ModelSEED rxn43551: 2 H2O + dGTP = 2 Phosphate + 3 H+ + dGMP
